Glycogen biosynthesis in Bacillus subtilis (strain 168)

Class: Glycan biosynthesis

Member: Glycogen synthase, gene glgA (BSU30950), UniProt P39125, EC 2.4.1.21
  [(1->4)-alpha-D-glucosyl](n) + ADP-alpha-D-glucose = [(1->4)-alpha-D-glucosyl](n+1) + ADP + H(+) [RHEA:18189]
  Function: Synthesizes alpha-1,4-glucan chains using ADP-glucose.
Member: 1,4-alpha-glucan branching enzyme GlgB, gene glgB (BSU30980), UniProt P39118, EC 2.4.1.18
  Transfers a segment of a (1->4)-alpha-D-glucan chain to a primary hydroxy group in a similar glucan chain.
  Function: Catalyzes the formation of the alpha-1,6-glucosidic linkages in glycogen by scission of a 1,4-alpha-linked oligosaccharide from growing alpha-1,4-glucan chains and the subsequent attachment of the oligosaccharide to the alpha-1,6 position.
Member: Glucose-1-phosphate adenylyltransferase, gene glgC (BSU30970), UniProt P39122, EC 2.7.7.27
  alpha-D-glucose 1-phosphate + ATP + H(+) = ADP-alpha-D-glucose + diphosphate [RHEA:12120]
  Evidence for the pathway: by sequence model
